Pathway figure: Growth hormone releasing peptide (GHRP)-peroxisome proliferator-activated receptor-gamma (PPARG) pathway in lipid and energy metabolism
Paper: The CD36-PPARγ Pathway in Metabolic Disorders. Loïze Maréchal, et al. Int J Mol Sci. 2018 May;19(5):1529. PMC5983591, Figure 1
Text mining of the figure suggests these Homo sapiens genes: CD36, INSIG1, ABCA1, ABCG1, APOE

Caption: Overview of the growth hormone releasing peptide (GHRP)-peroxisome proliferator-activated receptor-gamma (PPARγ) pathway in lipid and energy metabolism. The interaction of hexarelin with the scavenger receptor CD36 promotes the transcriptional activation of nuclear receptor PPARγ and target gene profiling involved in metabolism. In macrophages, hexarelin and other GHRPs induce a molecular cascade involving nuclear liver X receptor LXRα and expression of apolipoprotein E (apoE) and sterol transporters ABCA1 and ABCG1. Such activation of the PPARγ-LXRα-ABC metabolic pathway increases cholesterol efflux, resulting in enhanced HDL reverse cholesterol transport and regression of atherosclerosis. In hepatocytes, CD36 activation by hexarelin reduces de novo cholesterol synthesis. Activation of the LKB-AMPK pathway resulted in the inhibition of the rate-limiting 3-hydroxy-3-methylglutaryl coenzyme A reductase (HMGR) enzyme. Also, induction of Insig1/2 expression through PPARγ/PGC-1α activation led to HMGR degradation and SREBP-2 retention in the endoplasmic reticulum (ER), thereby blunting the homeostatic response to sterol depletion. In adipocytes, CD36 activation with hexarelin promotes mitochondrial activity and biogenesis through enhanced PPARγ and co-activator PGC-1α transcriptional activity. Induction of key genes involved in fatty acid utilization and energy production in mitochondria results in an increased fatty acid β-oxidation and thermogenic-like profile indicative of a browning effect of white fat (adapted from Refs [,]).
